Target: hsa-miR-130b*
Organism: Homo sapiens
Identifier: MIMAT0004680

Regulation collected from pathway and interaction resources:
- EGR1 (Early growth response protein 1) regulates transcription of hsa-miR-130b* [TransmiR; PMID 20811575]
- POU5F1 (POU domain, class 5, transcription factor 1) induces transcription of hsa-miR-130b* [TransmiR; PMID 24960162]
- TP63 (Tumor protein 63) represses transcription of hsa-miR-130b* [TransmiR; PMID 22228303]